Organism: Rickettsia bellii (strain RML369-C)

Member: 2-dehydro-3-deoxyphosphooctonate aldolase, gene kdsA (RBE_1345), UniProt Q1RGT8, EC 2.5.1.55
  D-arabinose 5-phosphate + phosphoenolpyruvate + H2O = 3-deoxy-alpha-D-manno-2-octulosonate-8-phosphate + phosphate [RHEA:14053]
  Location: Cytoplasm
  Evidence for the pathway: by sequence model
Member: 3-deoxy-manno-octulosonate cytidylyltransferase, gene kdsB (RBE_0988), UniProt Q1RHU5, EC 2.7.7.38
  3-deoxy-alpha-D-manno-oct-2-ulosonate + CTP = CMP-3-deoxy-beta-D-manno-octulosonate + diphosphate [RHEA:23448]
  Location: Cytoplasm
  Function: Activates KDO (a required 8-carbon sugar) for incorporation into bacterial lipopolysaccharide in Gram-negative bacteria.
  Evidence for the pathway: by sequence model

Pathway: lipopolysaccharide biosynthesis (bacterial outer membrane biogenesis) in Rickettsia bellii (strain RML369-C).
